RHEA:83911: N-carbamoyl-L-phenylalanine + H2O + 2 H(+) = L-phenylalanine + NH4(+) + CO2

Left side:
- N-carbamoyl-L-phenylalanine [N-carbamoyl-L-phenylalaninate]: CHEBI:192544; formula C10H11N2O3, charge -1; SMILES NC(=O)N[C@@H](Cc1ccccc1)C(=O)[O-]
- H2O [water]: CHEBI:15377; formula H2O, charge 0; SMILES O
- 2 x H(+) [hydron]: CHEBI:15378; formula H, charge 1; SMILES [H+]
Right side:
- L-phenylalanine [L-phenylalanine zwitterion]: CHEBI:58095; formula C9H11NO2, charge 0; SMILES [NH3+][C@@H](Cc1ccccc1)C(=O)[O-]
- NH4(+) [ammonium]: CHEBI:28938; formula H4N, charge 1; SMILES [NH4+]
- CO2 [carbon dioxide]: CHEBI:16526; formula CO2, charge 0; SMILES O=C=O
Reaction SMILES (left to right): NC(=O)N[C@@H](CC1=CC=CC=C1)C(=O)[O-].[H]O[H].[H+].[H+]>>[NH3+][C@@H](CC1=CC=CC=C1)C(=O)[O-].[H][N+]([H])([H])[H].O=C=O
Status: approved, chemically balanced.
Gene Ontology function: GO:0050538 N-carbamoyl-L-amino-acid hydrolase activity
Specific form of: an N-carbamoyl-L-alpha-amino acid + H2O + 2 H(+) = an L-alpha-amino acid + NH4(+) + CO2 (RHEA:17581)

Enzymes curated in Swiss-Prot (2 proteins, 2 organisms):
- Paenarthrobacter aurescens (Arthrobacter aurescens): hyuC, N-carbamoyl-L-amino-acid amidohydrolase (Q9F464; physiological direction left-to-right; experimental; PMID:10194852)
- Rhizobium meliloti (Ensifer meliloti) (Sinorhizobium meliloti): hyuC, N-carbamoyl-L-amino-acid amidohydrolase (Q6DTN4; physiological direction left-to-right; experimental; PMID:16254442)

Literature: PMID:10194852, PMID:16254442
